a 2-acylglycerol + a 1,2-diacyl-sn-glycero-3-phosphocholine = a 1-acyl-sn-glycero-3-phosphocholine + a 1,2-diacyl-sn-glycerol
Rhea reaction RHEA:32851

Left side:
- a 2-acylglycerol [2-monoglyceride]: CHEBI:17389; formula C4H7O4R, charge 0; SMILES [1*]C(=O)OC(CO)CO
- a 1,2-diacyl-sn-glycero-3-phosphocholine [1,2-diacyl-sn-glycero-3-phosphocholine]: CHEBI:57643; formula C10H18NO8PR2, charge 0; SMILES [1*]C(=O)OC[C@H](COP(=O)([O-])OCC[N+](C)(C)C)OC([2*])=O
Right side:
- a 1-acyl-sn-glycero-3-phosphocholine [1-O-acyl-sn-glycero-3-phosphocholine]: CHEBI:58168; formula C9H19NO7PR, charge 0; SMILES [1*]C(=O)OC[C@@H](O)COP(=O)([O-])OCC[N+](C)(C)C
- a 1,2-diacyl-sn-glycerol [1,2-diacyl-sn-glycerol]: CHEBI:17815; formula C5H6O5R2, charge 0; SMILES [1*]C(=O)OC[C@H](CO)OC([2*])=O
Reaction SMILES (left to right): [1*]C(=O)OC(CO)CO.[1*]C(=O)OC[C@]([H])(COP(=O)([O-])OCC[N+](C)(C)C)OC([2*])=O>>[1*]C(=O)OC[C@@H](O)COP(=O)([O-])OCC[N+](C)(C)C.[1*]C(=O)OC[C@H](CO)OC([2*])=O
Status: approved, chemically balanced.
Specific form of: a 2-acylglycerol + a 1,2-diacyl-sn-glycero-3-phosphocholine = a monoacyl-sn-glycero-3-phosphocholine + a 1,2-diacylglycerol (RHEA:44824)

Literature: PMID:18037386
